CDC24
Saccharomyces cerevisiae S288C, Gene Ontology annotations (SGD)

Regulator gene: S000000039, Rho family guanine nucleotide exchange factor CDC24

Targets (1):
- CDC42 (S000004219), Rho family GTPase CDC42: target of guanyl-nucleotide exchange factor activity, direct assay, PMID 8300560
